Pathway: 3-deoxy-D-manno-octulosonate biosynthesis
Organism: Escherichia coli (strain K12 / MC4100 / BW2952)

Class: Carbohydrate biosynthesis

Sub-pathway: 3-deoxy-D-manno-octulosonate from D-ribulose 5-phosphate
Step 2 of 3: 2-dehydro-3-deoxyphosphooctonate aldolase, gene kdsA (BWG_1040), UniProt C4ZTQ6, EC 2.5.1.55
  D-arabinose 5-phosphate + phosphoenolpyruvate + H2O = 3-deoxy-alpha-D-manno-2-octulosonate-8-phosphate + phosphate [RHEA:14053]
  Location: Cytoplasm
  Evidence for the pathway: by sequence model
